Glucose-6-Phosphate
Caenorhabditis elegans, Comparative Toxicogenomics Database, MeSH D019298

Effects on cell and tissue processes:
- [[arsenite results in increased abundance of Arsenic] which affects metabolic process] which results in decreased abundance of Glucose-6-Phosphate, in Body Regions (PMID 32142838)
